(S)-allantoin degradation in Pseudomonas fluorescens (strain SBW25)

Class: Nitrogen metabolism

Member: Ureidoglycolate lyase, gene allA (PFLU_4362), UniProt C3K0A8, EC 4.3.2.3
  (S)-ureidoglycolate = urea + glyoxylate [RHEA:11304]
  Cofactors: Ni(2+)
  Function: Catalyzes the catabolism of the allantoin degradation intermediate (S)-ureidoglycolate, generating urea and glyoxylate. Involved in the utilization of allantoin as nitrogen source.
  Evidence for the pathway: by sequence model

Sub-pathway: (S)-ureidoglycolate from allantoate (aminidohydrolase route)
Step 1 of 1: Probable allantoicase, gene alc (PFLU_4361), UniProt C3K0A7, EC 3.5.3.4
  allantoate + H2O = (S)-ureidoglycolate + urea [RHEA:11016]
  Evidence for the pathway: by sequence model
